References for The Tachyplesin (Tachyplesin) Family (TC 1.C.34)

Edwards, I.A., A.G. Elliott, A.M. Kavanagh, M.A.T. Blaskovich, and M.A. Cooper. (2017). Structure-Activity and -Toxicity Relationships of the Antimicrobial Peptide Tachyplesin-1. ACS Infect Dis. [Epub: Ahead of Print]
Hirakura, Y., S. Kobayashi, and K. Matsuzaki (2002). Specific interactions of the antimicrobial peptide cyclic β- sheet tachyplesin I with lipopolysaccharides. Biochim Biophys Acta 1562: 32-6.
Lipkin, R., A. Pino-Angeles, and T. Lazaridis. (2017). Transmembrane Pore Structures of β-Hairpin Antimicrobial Peptides by All-Atom Simulations. J Phys Chem B 121: 9126-9140.
Matsuzaki, K. (1999). Why and how are peptide-lipid interactions utilized for self-defense? Magainins and tachyplesins as archetypes. Biochim Biophys. Acta 1462: 1-10.
Matsuzaki, K., S. Yoneyama, N. Fujii, K. Miyajima, K. Yamada, Y. Kirino, and K. Anzai. (1997). Membrane permeabilization mechanisms of a cyclic antimicrobial peptide, tachyplesin I, and its linear analog. Biochemistry 36: 9799-9806.
Tanner, J.D., E. Deplazes, and R.L. Mancera. (2018). The Biological and Biophysical Properties of the Spider Peptide Gomesin. Molecules 23:.
Zhang, S., L. Fu, M. Wan, J. Song, L. Gao, and W. Fang. (2019). Peripheral Antimicrobial Peptide Gomesin Induces Membrane Protrusion, Folding, and Laceration. Langmuir. [Epub: Ahead of Print]